Organism: Chlorobaculum tepidum (strain ATCC 49652 / DSM 12025 / NBRC 103806 / TLS) (Chlorobium tepidum)

Member: Elongation factor P, gene efp (CT0159), UniProt Q8KG11
  Location: Cytoplasm
  Function: Involved in peptide bond synthesis. Stimulates efficient translation and peptide-bond synthesis on native or reconstituted 70S ribosomes in vitro. Probably functions indirectly by altering the affinity of the ribosome for aminoacyl-tRNA, thus increasing their reactivity as acceptors for peptidyl transferase.
  Evidence for the pathway: by sequence model

Pathway: polypeptide chain elongation (protein biosynthesis) in Chlorobaculum tepidum (strain ATCC 49652 / DSM 12025 / NBRC 103806 / TLS) (Chlorobium tepidum).
